Pathway: glutathione biosynthesis
Organism: Escherichia coli (strain ATCC 8739 / DSM 1576 / NBRC 3972 / NCIMB 8545 / WDCM 00012 / Crooks)

Class: Sulfur metabolism

Sub-pathway: glutathione from L-cysteine and L-glutamate
Step 1 of 2: Glutamate--cysteine ligase, gene gshA (EcolC_1019), UniProt B1IUY6, EC 6.3.2.2
  L-cysteine + L-glutamate + ATP = gamma-L-glutamyl-L-cysteine + ADP + phosphate + H(+) [RHEA:13285]
  Evidence for the pathway: by sequence model
